MNXR187449: reaction in the MetaNetX namespace

Reaction: malonyl-CoA (MNXM1106093) + a reduced two electron carrier (MNXM36) + Acyl-[acyl-carrier protein] (MNXM729096) = 2 CO2 (MNXM13) + CoA (MNXM727276) + ACP (MNXM740696) + a terminal olefin + Acceptor (MNXM8975)
Not balanced or not checked.
Compounds:
- malonyl-CoA (MNXM1106093; chebi:57384), C24H33N7O19P3S, charge -5, SMILES CC(C)(COP(=O)([O-])OP(=O)([O-])OC[C@H]1O[C@@H](N2C=NC3=C2N=CN=C3N)[C@H](O)[C@@H]1OP(=O)([O-])[O-])[C@@H](O)C(=O)NCCC(=O)NCCSC(=O)CC(=O)[O-]
- a reduced two electron carrier (MNXM36; metacycM:Donor-H2), H4*, charge 0, SMILES [H][*]([H])([H])[H]
- Acyl-[acyl-carrier protein] (MNXM729096; seedM:cpd11628)
- CO2 (MNXM13; chebi:16526), CO2, charge 0, SMILES O=C=O
- CoA (MNXM727276; chebi:57287), C21H32N7O16P3S, charge -4, SMILES CC(C)(COP(=O)([O-])OP(=O)([O-])OC[C@H]1O[C@@H](N2C=NC3=C2N=CN=C3N)[C@H](O)[C@@H]1OP(=O)([O-])[O-])[C@@H](O)C(=O)NCCC(=O)NCCS
- ACP (MNXM740696; seedM:cpd11493)
- a terminal olefin (named as in the source reaction)
- Acceptor (MNXM8975; keggC:C00028)

The same reaction in each source database:
- ModelSEED rxn47451: H+ + Malonyl-CoA + Acyl-[acyl-carrier protein] + Donor-H2 = CoA + 2 CO2 + ACP + Acceptor + Terminal-Olefins
